p53 Isoforms as Cancer Biomarkers and Therapeutic Targets
p53 Isoforms as Cancer Biomarkers and Therapeutic Targets. Liuqun Zhao, et al. Cancers (Basel). 2022 Jul;14(13):3145. PMC9264937, F3

p53 isoforms modulate the p53-mediated cellular activities. Different cellular stresses such as ER stress, cell contact, DNA damage, oncogene expression, and oxidative stress activate the p53 signaling pathway. The TP53 gene produces multiple isoforms: p53α, p53β, p53γ, Δ40p53α/β/γ, Δ133p53α/β/γ, and Δ160p53α/β/γ. Isoforms Δ40p53, Δ133p53, and Δ160p53 have been reported to affect biological activities such as cell cycle arrest, senescence, apoptosis, and DNA DAB repair by inducing (green line) or repressing (red line) p53 target gene expression. Furthermore, p53 isoforms can regulate the expression of p53 target genes either directly (solid red and green line) or indirectly (dash red and green line). 14-3-3σ is a target gene of p53, and it induces cell cycle arrest. p53 can induce senescence by transactivating its target genes p21 and miR-34a. Activating p53 target genes such as Bcl-2 and Bcl-xL inhibits apoptosis, while p53 can induce apoptosis by activating pro-apoptotic proteins such as Bax and PIDD. Activating several p53 target genes such as RAD51, RAD52, and LIG4 contributes to DNA DSB repair.

Candidate Homo sapiens genes, from OCR of the figure and alias matching: TP53, BAX, RAD51, LIG4
